(S)-methylmalonyl-CoA hydrolase
Rhea reaction RHEA:17345

Enzyme classification: EC 3.1.2.17, (S)-methylmalonyl-CoA hydrolase
Equation: (S)-methylmalonyl-CoA + H2O = methylmalonate + CoA + H(+)
Left side:
- (S)-methylmalonyl-CoA [(S)-methylmalonyl-CoA(5−)]: CHEBI:57327; formula C25H35N7O19P3S, charge -5; SMILES C[C@@H](C(=O)[O-])C(=O)SCCNC(=O)CCNC(=O)[C@H](O)C(C)(C)COP(=O)([O-])OP(=O)([O-])OC[C@H]1O[C@@H](n2cnc3c(N)ncnc32)[C@H](O)[C@@H]1OP(=O)([O-])[O-]
- H2O [water]: CHEBI:15377; formula H2O, charge 0; SMILES O
Right side:
- methylmalonate [methylmalonate(2−)]: CHEBI:17453; formula C4H4O4, charge -2; SMILES CC(C(=O)[O-])C(=O)[O-]
- CoA [coenzyme A(4−)]: CHEBI:57287; formula C21H32N7O16P3S, charge -4; SMILES CC(C)(COP(=O)([O-])OP(=O)([O-])OC[C@H]1O[C@@H](n2cnc3c(N)ncnc32)[C@H](O)[C@@H]1OP(=O)([O-])[O-])[C@@H](O)C(=O)NCCC(=O)NCCS
- H(+) [hydron]: CHEBI:15378; formula H, charge 1; SMILES [H+]
Reaction SMILES (left to right): C[C@@H](C(=O)[O-])C(=O)SCCNC(=O)CCNC(=O)[C@H](O)C(C)(C)COP(=O)([O-])OP(=O)([O-])OC[C@H]1O[C@@H](N2C=NC3=C2N=CN=C3N)[C@H](O)[C@@H]1OP(=O)([O-])[O-].[H]O[H]>>CC(C(=O)[O-])C(=O)[O-].CC(C)(COP(=O)([O-])OP(=O)([O-])OC[C@H]1O[C@@H](N2C=NC3=C2N=CN=C3N)[C@H](O)[C@@H]1OP(=O)([O-])[O-])[C@@H](O)C(=O)NCCC(=O)NCCS.[H+]
Status: approved, chemically balanced.
Gene Ontology function: GO:0047511 (S)-methylmalonyl-CoA hydrolase activity
Cross-references: MetaCyc S-METHYLMALONYL-COA-HYDROLASE-RXN; KEGG R02764
Specific form of: an acyl-CoA + H2O = a carboxylate + CoA + H(+) (RHEA:70423)

Literature: PMID:6885824
